Leucine Catabolism

Organism: Mus musculus
Source: MouseCyc (gene list; steps from MetaCyc)

Identifier: PWY3DJ-6

Genes (12): Bcat1, Bcat2, Bckdha, Bckdhb, Dbt, Dld, Ivd, Mccc2, Mccc1, Auh, Hmgcl, Hmgcll1
